Organism: Homo sapiens
Source: OmniPath curated transcription factor targets

Targets, with the resources that list them (1):
- PPARGC1A (PPARG coactivator 1 alpha): CollecTRI, ExTRI, GOA, SIGNOR; PMID 21376232

Transcription factor: ZNF746 (zinc finger protein 746)
